MNXR177804: 3-oxo-C86-trans-methoxy-mycolate-reductase

Reaction: a C86-trans-methoxy-mycolate-[pks13] (MNXM10861) = a 3-oxo-C86-trans-methoxy-mycolate-[pks13] (MNXM725956)
Not balanced or not checked.
Compounds:
- a C86-trans-methoxy-mycolate-[pks13] (MNXM10861; metacycM:C86-trans-methoxy-mycolate-pks13), C86H169O3*, charge 0, SMILES [*]C(=O)C(CCCCCCCCCCCCCCCCCCCCCCCCCC)[C@H](O)CCCCCCCCCCCCCCCC1CC1C(C)CCCCCCCCCCCCCCCC(OC)C(C)CCCCCCCCCCCCCCCCCC
- a 3-oxo-C86-trans-methoxy-mycolate-[pks13] (MNXM725956; metacycM:3-oxo-C86-trans-methoxy-mycolate-pks13), C86H167O3*, charge 0, SMILES [*]C(=O)C(CCCCCCCCCCCCCCCCCCCCCCCCCC)C(=O)CCCCCCCCCCCCCCCC1CC1C(C)CCCCCCCCCCCCCCCC(OC)C(C)CCCCCCCCCCCCCCCCCC
EC numbers: 1.-.-.-

The same reaction in each source database:
- ModelSEED rxn26567 (3-oxo-C86-trans-methoxy-mycolate-reductase; RXN1G-1528.c): 3 H+ + 3-oxo-C86-trans-methoxy-mycolate-pks13 = C86-trans-methoxy-mycolate-pks13
